ZNF609 (zinc finger protein 609)
Signalling relations curated in SPIKE. Organism: Homo sapiens.

Interacts with: ATXN1 (Y2H) [PMID 16713569, 17145710]